Pathway figure: Macrocyclic colibactin induces DNA double-strand breaks via copper-mediated oxidative cleavage
Paper: Macrocyclic colibactin induces DNA double-strand breaks via copper-mediated oxidative cleavage. Zhong-Rui Li, et al. Nat Chem. ;11(10):880-889. PMC6761029, F1

Caption: a, Structures of precolibactin-546 (5), precolibactin-712 (7), precolibactin-795a (8), precolibactin-795b (9), precolibactin-886 (10) and precolibactin-969 (11). b, Proposed biosynthetic pathway of precolibactins. Extending from ClbJ, the dimodule PKS/NRPS ClbK shows diverse functions in the production of clb metabolites. The clb pathway utilizes ClbKPKS and ClbL to produce 8 (Route A); or skips ClbKPKS but utilizes ClbKNRPS to produce 9 (Route B); or utilizes both of ClbKPKS and ClbKNRPS modules to produce 10 which is the precursor for the assembly of 11 (Route C). A, adenylation; ACP, acyl carrier protein; Am, amidase; AT, acyltransferase; Cy, cyclization; KS, ketosynthase; Ox, oxidase; PCP, peptidyl carrier protein. AT* domains are predicted based on structural topology as ancestral inactive relics.
